Pathway figure: Schematic Illustration: TGF-beta signaling pathway
Paper: Transforming Growth Factor-Beta Signaling in the Neural Stem Cell Niche: A Therapeutic Target for Huntington's Disease. Mahesh Kandasamy, et al. Neurol Res Int. 2011;2011:124256. PMC3134994, Figure 1
Possible Homo sapiens genes, matched automatically to the figure's text: SMAD2, SMAD4, SMAD7

Caption: Schematic Illustration: TGF-beta signaling pathway. TGF-beta ligand binds to TGF-betaRII that activates TGF betaRI and induces the downstream Smad-mediated signal transduction.
